Compound: N-Demethylindolmycin
KEGG compound C21443

[Properties]
  Formula: C13H13N3O2
  Exact mass: 243.1008
  Mol weight: 243.2612

[Reactions]
  S-Adenosyl-L-methionine + N-Demethylindolmycin <=> S-Adenosyl-L-homocysteine + Indolmycin (R11534, EC 2.1.1.328)

[Cross-references]
  PubChem: 329728066
  PDB-CCD: NQ7[PDBj]
